TRPC5 (Homo sapiens): relations recorded in Comparative Toxicogenomics Database
Gene-to-gene relations here were derived automatically, often by joining two papers through a shared chemical. They need not mean that one gene acts on the other.

TRPC5 has its state changed by CXCL8 [PMID 25435355, 28238931]; HSPA1A [PMID 25435355, 31730894].
TRPC5 is affected by 1-Oleoyl-2-acetyl-sn-glycerol [PMID 17351372]; CGP 52608 [PMID 28238834]; Ca ++ [PMID 21127073]; Dithiothreitol [PMID 21984481]; L-ascorbic acid [PMID 21127073]; Resveratrol [PMID 21127073]; aflatoxin B1 [PMID 27153756]; aristolochic acid A [PMID 33212167]; atrazine [PMID 22378314]; benzo[a]pyrene [PMID 25435355, 27901495]; bis(2-ethylhexyl) phthalate [PMID 31163220]; carbachol [PMID 21127073]; diethylstilbestrol [PMID 21127073]; gadolinium atom [PMID 21127073]; gallic acid [PMID 21127073]; hydrogen peroxide [PMID 21127073]; lysophosphatidylcholine [PMID 21127073]; mercury dichloride [PMID 21984481]; methylmercury compound [PMID 21984481]; p-chloromercuribenzenesulfonic acid [PMID 21984481]; succimer [PMID 21984481].
TRPC5 is in a complex with RORA.